enabled by psmc3 Drer
GO-CAM causal activity model. Organism: Danio rerio.

Activities:
1. activity of psmc3 [PMID 32500975]
   part of: lens development in camera-type eye [PMID 32500975]
2. activity of psmc3 [PMID 32500975]
   part of: semicircular canal fusion [PMID 32500975]

Gene products: psmc3